Organism: Homo sapiens
EC: 7.2.2.10
Location: Cell membrane; Multi-pass membrane protein
General function: Involved in ATP binding
Specific function: This magnesium-dependent enzyme catalyzes the hydrolysis of ATP coupled with the transport of calcium out of the cell.
Domains: Hydrolase (PF00702), E1-E2_ATPase (PF00122), ATP_Ca_trans_C (PF12424), Cation_ATPase_C (PF00689), Cation_ATPase_N (PF00690)

## Pathways
Calcium signaling pathway (map04020); Endocrine and other factor-regulated calcium reabsorption (map04961); Mineral absorption (map04978); Pancreatic secretion (map04972); Salivary secretion (map04970)

## Associated metabolites
Calcium; Magnesium; Adenosine triphosphate; ADP; Phosphate; Water

## Gene Ontology
Biological process: blood coagulation; ATP biosynthetic process
Cellular component: integral to plasma membrane
Component: membrane; cell part
Function: atpase activity, coupled to transmembrane movement of ions; substrate-specific transmembrane transporter activity; transmembrane transporter activity; binding; ion transmembrane transporter activity; cation transmembrane transporter activity; inorganic cation transmembrane transporter activity; atpase activity, coupled to transmembrane movement of ions, phosphorylative mechanism; hydrolase activity, acting on acid anhydrides, catalyzing transmembrane movement of substances; di-, tri-valent inorganic cation transmembrane transporter activity; calcium ion transmembrane transporter activity; calcium-transporting atpase activity; transporter activity; nucleoside binding; purine nucleoside binding; adenyl nucleotide binding; adenyl ribonucleotide binding; atp binding; hydrolase activity, acting on acid anhydrides; catalytic activity; hydrolase activity
Molecular function: calcium-transporting ATPase activity; ATP binding; metal ion binding
Process: nucleoside phosphate metabolic process; metabolic process; nucleotide metabolic process; cellular nitrogen compound metabolic process; di-, tri-valent inorganic cation transport; nitrogen compound metabolic process; divalent metal ion transport; calcium ion transport; atp biosynthetic process; nucleobase, nucleoside and nucleotide metabolic process; nucleobase, nucleoside, nucleotide and nucleic acid metabolic process; purine nucleoside triphosphate biosynthetic process; purine ribonucleoside triphosphate biosynthetic process; purine nucleotide metabolic process; establishment of localization; transport; ion transport; cation transport; purine nucleotide biosynthetic process

## References
PMID 18669648, PMID 17081983, PMID 8245032, PMID 7989379, PMID 2844759, PMID 8386431, PMID 8396145, PMID 2528729, PMID 1332771, PMID 7694502, PMID 2548572, PMID 1827443, PMID 9020386

Protein: Plasma membrane calcium-transporting ATPase 1 (gene ATP2B1, UniProt P20020, HMDBP01200, locus 12q21.3); also called PMCA1, Plasma membrane calcium ATPase isoform 1, Plasma membrane calcium pump isoform 1